OTP (orthopedia homeobox)
Homo sapiens, CollecTRI

Content: signed transcription factor to target gene interactions collected from curated and text-mined resources

Activated targets (2):
- SLC6A3 (solute carrier family 6 member 3): GEREDB; PMID 17481897
- TH (tyrosine hydroxylase): GEREDB; PMID 17481897
